Dissecting the Crosstalk Between Nrf2 and NFKB Response Pathways in Drug-Induced Toxicity
Dissecting the Crosstalk Between Nrf2 and NF-κB Response Pathways in Drug-Induced Toxicity. Wen Gao, et al. Front Cell Dev Biol. 2021;9:809952. PMC8847224, F2

Regulation mechanism diagram of NF-κB pathway. (A) Canonical NF-κB signaling pathway. The classical pathway is triggered by TNFα, IL-1, or LPS, and subsequently activates the IκK complex, which induces phosphorylation of IκBα and promotes its degradation. This leads to the release of the NF-κB heterodimer RelA/p50, which then translocates to the nucleus and induces the transcription of target genes. (B) Non-canonical NF-κB signaling pathway. This pathway is activated by CD40L, LTβR, RANKL and BAFF gene, and mediated by NIK and the IκK complex containing two IκKα subunits, but not NEMO. In the non-canonical pathway, receptor binding leads to activation of the NF-κB-inducible kinase NIK, which phosphorylates and activates the IκKα complex, which in turn phosphorylates two serine residues adjacent to the C-terminal IκB domain of the p100 ankyrin repeat, resulting in its partial proteolysis and release of the p52/RelB complex. Abbreviations: NF-κB, Nuclear Factor-kappa B; TNFα: tumor necrosis factor α; IL-1: interleukin-1; LPS: lipopolysaccharide; IκB, an inhibitor of κB; IκK, IκB kinase; CD40L, CD40 ligand; RANKL, receptor activator of nuclear factor kappa-B ligand; LTβR, lymphotoxin beta; BAFF, B cell-activating factor; NIK, NF-κB inducing kinase.

Text mining of the figure suggests these Homo sapiens genes: TNF, RELA, LTBR, RELB
Text mining of the figure suggests these Mus musculus genes: Tnf, Rela, Ltbr, Relb
